Candidate Homo sapiens genes, from OCR of the figure and alias matching: PRKACA, PRKAR2A, PRKACB, PRKACG, PRKAR2B, PRKAR1B, PRKAR1A

Caption: cAMP signaling pathway in the regulation of the capsule. See text for explanation. Red symbols, Pkr1p; black circles, Pka1p; blue-gray circles, cAMP.
Paper: A Yeast under Cover: the Capsule of Cryptococcus neoformans. Indrani Bose, et al. Eukaryot Cell. 2003 Aug;2(4):655-663. PMC178345, F5
Pathway figure: cAMP signaling pathway in the regulation of the capsule
